MNXR150745: 5-nitrosalicylate dioxygenase

Reaction: nitrite + 2-oxo-3-(5-oxofuran-2-ylidene)propanoate = 4-nitro-6-oxohepta-2,4-dienedioate
Mass and charge balanced.
EC numbers: 1.13.11.64 (5-nitrosalicylate dioxygenase)

The same reaction in each source database:
- KEGG R10111: 4-Nitro-6-oxohepta-2,4-dienedioate <=> 2-Oxo-3-(5-oxofuran-2-ylidene)propanoate + Nitrite
- Rhea 34235: 4-nitro-6-oxohepta-2,4-dienedioate = 2-oxo-3-(5-oxofuran-2-ylidene)propanoate + nitrite
- ModelSEED rxn40011: H+ + 4-Nitro-6-oxohepta-2,4-dienedioate = Nitrite + 2-oxo-3-(5-oxofuran-2-ylidene)propanoate
